CPPG
Type: synthetic organic

Targets:
mGlu4 receptor [Grm4] (antagonist; pKi 4.6; rat; PMID 10187777)
mGlu8 receptor [Grm8] (antagonist; pKi 6.3; rat; PMID 10719229)